Pathway figure: Core Immunopathology and Targeted Therapies of Allergic Rhinitis (AR)
Paper: The Immunogenetic Landscape of Allergic Rhinitis: from Cellular Effectors to Gene Regulation and Targeted Therapies. Xu Zhang, et al. Int J Biol Sci. 2026;22(3). PMC12837821, F1
Possible Homo sapiens genes, matched automatically to the figure's text: AR, FLG, TSLP

Caption: Core Immunopathology and Targeted Therapies of Allergic Rhinitis (AR). This figure illustrates the pathogenesis of Allergic Rhinitis (AR), driven by genetic predisposition (e.g., HLA, FLG genes) and environmental factors, including microbiome imbalance. The core pathology centers on a type 2 inflammatory response, involving both innate immunity, where alarmins like TSLP activate ILC2s, and adaptive immunity, centered on Th2 cells. These pathways lead to the release of key cytokines (IL-4, IL-5, IL-13), which subsequently cause IgE production, eosinophil infiltration, and goblet cell hyperplasia. This mechanistic understanding has enabled the development of targeted therapies such as Omalizumab (anti-IgE), Dupilumab (anti-IL-4/IL-13), and Tezepelumab (anti-TSLP)
